Relations of Homo sapiens FGFR2 in PhosphoSitePlus, through Pathway Commons

FGFR2 changes the state of GRB2 [PMID 1374684, 1381348, 2466336, 2833705, 7543144, 7624799 and 144 more].
FGFR2 controls phosphorylation of CTNNB1 [PMID 15371335, 17052462, 17318191, 20026641, 21237163, 22558232 and 6 more]; GLO1 [PMID 34838714]; GRB2 [PMID 20554525, 20736484, 23438512, 24927040, 26103942, 33795832 and 2 more]; PIGL [PMID 37280393]; PTEN [PMID 11948419, 19345329, 22891331]; TFRC [PMID 15592455, 15951569, 16464493, 16497976, 16946300, 17016520 and 32 more].
FGFR2 has its phosphorylation controlled by MAPK1 [PMID 24275569, 31146385]; MAPK3 [PMID 24275569, 31146385].
FGFR2 has its state changed by MAPK1 [PMID 12419216, 12974390, 18452557, 19652666, 24275569, 31146385]; MAPK3 [PMID 12419216, 12974390, 18452557, 19652666, 24275569, 31146385].